Reaction: tetracenomycin F1 + O2 = H(+) + tetracenomycin D3 + H2O
Mass and charge balanced.
Compounds:
- tetracenomycin F1 (MNXM1371569; metacycM:CPD-14353), C20H13O7, charge -1, SMILES CC1=C(C(=O)[O-])C(O)=CC2=CC3=C(C(O)=C4C(O)=CC(O)=CC4=C3)C(O)=C21
- O2 (MNXM735438; chebi:15379), O2, charge 0, SMILES O=O
- H(+) (MNXM1; mnx:PROTON), H, charge 1, SMILES [H+]
- tetracenomycin D3 (MNXM4113; chebi:77990), C20H10O8, charge -2, SMILES CC1=C2C(=CC(O)=C1C(=O)[O-])C=C1C(=O)C3=C(C(=O)C1=C2O)C(O)=CC([O-])=C3
- H2O (WATER; mnx:WATER), H2O, charge 0, SMILES [H]O[H]

The same reaction in each source database:
- MetaCyc: tetracenomycin F1 + dioxygen => tetracenomycin D3 + H2O + H+

Names: ElmH; tetracenomycin-F1 monooxygenase
EC numbers: 1.13.12.21 (tetracenomycin-F1 monooxygenase)
Source identifiers: MetaCyc RXN-14695
MetaNetX MNXR197972
